MNXR186255: reaction in the MetaNetX namespace

Reaction: acetyl-CoA (MNXM1104266) + spermine (MNXM408) = CoA (MNXM727276)
Not balanced or not checked.
Compounds:
- acetyl-CoA (MNXM1104266; chebi:57288), C23H34N7O17P3S, charge -4, SMILES CC(=O)SCCNC(=O)CCNC(=O)[C@H](O)C(C)(C)COP(=O)([O-])OP(=O)([O-])OC[C@H]1O[C@@H](N2C=NC3=C2N=CN=C3N)[C@H](O)[C@@H]1OP(=O)([O-])[O-]
- spermine (MNXM408; chebi:45725), C10H30N4, charge 4, SMILES [NH3+]CCC[NH2+]CCCC[NH2+]CCC[NH3+]
- CoA (MNXM727276; chebi:57287), C21H32N7O16P3S, charge -4, SMILES CC(C)(COP(=O)([O-])OP(=O)([O-])OC[C@H]1O[C@@H](N2C=NC3=C2N=CN=C3N)[C@H](O)[C@@H]1OP(=O)([O-])[O-])[C@@H](O)C(=O)NCCC(=O)NCCS

The same reaction in each source database:
- ModelSEED rxn45357: Acetyl-CoA + Spermine = CoA + H+
